Transcription factor: SLC26A2 (solute carrier family 26 member 2)
Species: Homo sapiens
Database: OmniPath curated transcription factor targets

Targets, with the resources that list them (3):
- HEBP1 (heme binding protein 1): KEGG
- KLF2 (KLF transcription factor 2): KEGG
- NFE2L2 (NFE2 like bZIP transcription factor 2): KEGG
